L-cystine transport system substrate-binding protein
KEGG ortholog K16956
Symbol: tcyJ

Pathways
ABC transporters (map02010)

Functional classification
KEGG Orthology (KO) > Brite Hierarchies > Protein families: signaling and cellular processes > Transporters
Transporters > ABC transporters, prokaryotic type > Phosphate and amino acid transporters > L-Cystine transporter

Genes in model organisms
Bacillus subtilis subsp. subtilis 168: tcyJ

Cross-references
COG: COG0834
TC: 3.A.1.3.13

References
Burguiere P et al. Three different systems participate in L-cystine uptake in Bacillus subtilis. J Bacteriol 186:4875-84 (2004) doi:10.1128/JB.186.15.4875-4884.2004
